Pathway figure: Main mechanisms in ferroptosis
Paper: Oxidative Stress, a Crossroad between Rare Diseases and Neurodegeneration. Carmen Espinós, et al. Antioxidants (Basel). 2020 Apr;9(4):313. PMC7222183, Figure 1
Text mining of the figure suggests these Homo sapiens genes: AR, GSS, NCOA4, GPX4, GSR, ALOX15, ACSL4, LPCAT3, ADA

Caption: Main mechanisms in ferroptosis. (A) General process of ferroptosis. Balanced levels of reactive oxygen species (ROS) generation and antioxidant activity maintains an inactive ferroptosis cell death pathway; however, some disturbance in the players of this equilibrium could produce a ferroptosis activation. Two important components of ferroptosis are the process of transferrin (TF)-iron import and ferroportin (FPN1) export. Changes in iron uptake or iron export produce a suppression or activation of ferroptosis since the free iron pool is fundamental [,]. Ferroptosis may be enhanced through the process of ferritinophagy, by which ferritin is targeted by nuclear receptor coactivator 4 (NCOA4) and delivered to the lysosome for degradation in autophagosome [,,]. Consequently, a large quantity of iron can be rapidly released. Currently, it has been suggested that ferroptosis initiation might be triggered by an increase in free iron levels itself []. Iron increase/or accumulation induces the Fenton reaction which increases the production of ROS. Furthermore, the action of iron-dependent oxidases [], specifically lipoxygenase activity of 15-LOX (ALOX15) that oxidizes polyunsaturated fatty acids (PUFAs) phospholipids (PUFA-PLs) containing arachidonate or adrenate moieties, triggers the ferroptosis pathway [,]. In addition, increased activity of acyl-CoA synthetase long-chain family member 4 (ACSL4), an enzyme that preferentially activates arachidonic (AA) and adrenoic acids (AdA), has been reported to increase ferroptosis [,]. Inhibition of glutathione peroxidase enzyme 4 (GPX4) [,] or glutathione (GSH) unavailability [,] produces lipid hydroperoxide accumulation that triggers ferroptosis. (B) Suggested mechanisms of ferroptosis in Friedreich’s ataxia (FRDA). It has been observed increased levels of lipoperoxides and ROS in FRDA neurons. Furthermore, in these neurons, it has also been reported lower reduced GSH concentration and GSH homeostasis disturbance, respectively [,,]. Controversial studies are reporting either normal or increased iron levels in the nervous system of FRDA patients (reviewed in []). Recently a study in FRDA patients, using magnetic resonance imaging, showed increased iron concentration in the extrapyramidal motor system compared with controls []. However, there is no information about distribution, location and redox state of the iron in cells from FRDA (indicated with “?”). Increased autophagic processes are related to FRDA in different models of disease [,], but there is no information about ferritinophagic activity. Further studies should be performed in order to unravel if this mechanism increases the iron content in FRDA cells. All these ferroptotic characteristics observed in FRDA may indicate that this kind of cell death may have a role in the physiopathology of this disease. Transferrin receptor (TFR) Lysophosphatidylcholine Acyltransferase 3 (LPCAT3); Glutamate Cysteine Ligase (GCL); Glutathione synthetase (GSS); Glutathione reductase (GR). ↑ indicates increased levels and ↓ indicates decreased levels.
